POM34 (SGD:S000004008)
Organism: Saccharomyces cerevisiae S288C
Type: Gene Ontology causal activity model

Annotated activities:
- POM34 acts in nucleocytoplasmic transport [PMID 16361228]
- POM34 acts in protein import into nucleus [PMID 16361228]
- POM34 acts in nuclear pore organization [PMID 19414609]
- POM34 acts in spindle pole body duplication [PMID 19571182]
- POM34 has structural constituent of nuclear pore [PMID 10684247]
Other statements:
- POM34 (located in nuclear outer membrane) [PMID 16361228]
- POM34 (located in nuclear periphery) [PMID 26928762]
- POM34 (part of nuclear pore transmembrane ring) [PMID 19414609]
- POM34 (part of nuclear pore) [PMID 10684247]